An enzyme

## Reaction
(2R,4S)-2,4-diaminopentanoate + H2O + NAD(P)+ = (2R)-2-amino-4-oxopentanoate + NH3 + NAD(P)H + H+

## Reactions in KEGG
5-Aminopentanoate <=> D-Proline (R02825)
alpha-Amino acid + H2O + NAD+ <=> 2-Oxo acid + Ammonia + NADH + H+ (R00145)
alpha-Amino acid + H2O + NADP+ <=> 2-Oxo acid + Ammonia + NADPH + H+ (R00146)
(2R,5S)-2,5-Diaminohexanoate + H2O + NAD+ <=> 2-Amino-5-oxohexanoate + Ammonia + NADH + H+ (R04687)
(2R,5S)-2,5-Diaminohexanoate + H2O + NADP+ <=> 2-Amino-5-oxohexanoate + Ammonia + NADPH + H+ (R04688)
(2R,4S)-2,4-Diaminopentanoate + H2O + NAD+ <=> 2-Amino-4-oxopentanoic acid + Ammonia + NADH + H+ (R04200)
(2R,4S)-2,4-Diaminopentanoate + NADP+ + H2O <=> 2-Amino-4-oxopentanoic acid + NADPH + Ammonia + H+ (R04201)

## Substrates
(2R,4S)-2,4-diaminopentanoate; H2O; NAD+; NADP+

## Products
(2R)-2-amino-4-oxopentanoate; NH3; NADH; NADPH; H+

## Pathways
Lysine degradation (map00310)
Arginine and proline metabolism (map00330)
D-Amino acid metabolism (map00470)
Metabolic pathways (map01100)

Name of this enzyme: 2,4-diaminopentanoate dehydrogenase
EC 1.4.1.12
Class: Oxidoreductases > Acting on the CH-NH2 group of donors > With NAD+ or NADP+ as acceptor
Systematic name: (2R,4S)-2,4-diaminopentanoate:NAD(P)+ oxidoreductase (deaminating)
Also called: 2,4-diaminopentanoic acid C4 dehydrogenase

## Comment
Also acts, more slowly, on 2,5-diaminohexanoate forming 2-amino-5-oxohexanoate, which then cyclizes non-enzymically to 1-pyrroline-2-methyl-5-carboxylate. It has equal activity with NAD+ and NADP+ [cf. EC 1.4.1.26, 2,4-diaminopentanoate dehydrogenase (NAD+)].

## Orthologs
2,4-diaminopentanoate dehydrogenase (ord, K21672)

## History
EC 1.4.1.12 created 1976, modified 2017

## References
Somack R and Costilow RN. 2,4-diaminopentanoic acid C 4 dehydrogenase. Purification and properties of the protein. J Biol Chem 248:385-8 (1973) PMID:4684685
Stadtman and T.C. Lysine metabolism by clostridia. XIIB 2,4-Diaminohexanoate dehydrogenase (2,4-diaminopentanoate dehydrogenase). Adv Enzymol Relat Areas Mol Biol 38:441-445 (1973)
Tsuda Y and Friedmann HC. Ornithine metabolism by Clostridium sticklandii. Oxidation of ornithine to 2-amino-4-ketopentanoic acid via 2,4-diaminopentanoic acid; participation of B12 coenzyme, pyridoxal phosphate, and pyridine nucleotide. J Biol Chem 245:5914-26 (1970) PMID:4394942
